Relations of Homo sapiens CDKN2D in PhosphoSitePlus, through Pathway Commons

CDKN2D has its phosphorylation controlled by CDK1 [PMID 19063602, 22558186, 29531090, 32874495]; CDK2 [PMID 19063602, 22558186, 29531090, 32874495]; MAPK14 [PMID 19063602, 29531090, 32874495]; PRKACA [PMID 22558186].